Pathway: ubiquinone biosynthesis
Organism: Rickettsia peacockii (strain Rustic)

Class: Cofactor biosynthesis

Member: Ubiquinone/menaquinone biosynthesis C-methyltransferase UbiE, gene ubiE (RPR_06415), UniProt C4K2K3, EC 2.1.1.163, 2.1.1.201
  a 2-demethylmenaquinol + S-adenosyl-L-methionine = a menaquinol + S-adenosyl-L-homocysteine + H(+) [RHEA:42640]
  a 2-methoxy-6-(all-trans-polyprenyl)benzene-1,4-diol + S-adenosyl-L-methionine = a 5-methoxy-2-methyl-3-(all-trans-polyprenyl)benzene-1,4-diol + S-adenosyl-L-homocysteine + H(+) [RHEA:28286]
  Evidence for the pathway: by sequence model
